Pathway figure: Simplified scheme for the conversion of food-derived copper into biovaluable copper
Paper: Abnormalities in Copper Status Associated with an Elevated Risk of Parkinson’s Phenotype Development. Marina N. Karpenko, et al. Antioxidants (Basel). 2023 Sep;12(9). PMC10525645, F2
Automatic matches of the figure's words to Homo sapiens gene names (unchecked): ATOX1, ATP7A, ALB, CP, ATP7B, SOD1, COX17

Caption: Simplified scheme for the conversion of food-derived copper into biovaluable copper. (A) Absorption of copper from the intestine. Copper is absorbed via enterocytes through CTR1. Transfer through CTR1 is coupled to a reduction to the copper(I) state. Copper(I) is bound by the ATOX1 chaperone, which passes it to ATP7A for excretion to the interstitial space and subsequent transfer in the bloodstream. (B) In extracellular fluid and the bloodstream, copper is oxidized to a copper(II) state and bound by serum albumin (SA) and α2-macroglobulin (α2MG). Copper(II), now bound to SA and α2MG, is carried to the liver via the portal vein and is then captured by CTR1 at the hepatocyte surface. Supposedly, it is reduced at the surface, but the reductase is not yet identified; presumably, copper(II) may be reduced by SA [97]. For simplicity, the DMT1 pathway and local copper distribution in the enterocyte are not shown. (C) In the hepatocyte, copper(I) is trafficked to the Golgi complex by ATOX1 and ATP7B, where it is inserted into newly synthesized Cp, which is secreted into the bloodstream. Local copper distribution in the hepatocyte is not shown. (D) The holo-Cp delivers copper to CTR1 on non-hepatocyte cells, which imports copper into the cells [98]
